Data on one enzyme class from the literature (BRENDA)
Natural substrates and products in Chlorobaculum tepidum: S-adenosyl-L-methionine + a bacteriochlorophyllide d -> S-adenosyl-L-homocysteine + a bacteriochlorophyllide c [Harada 2005a, Maresca 2004]; S-adenosyl-L-methionine + zinc bacteriopheophorbide d -> S-adenosyl-L-homocysteine + zinc bacteriopheophorbide c [Harada 2005b]; S-adenosyl-L-methionine + 8-ethyl-12-methyl-bacteriochlorophyllide => S-adenosyl-L-homocysteine + 8-ethyl-12-methylbacteriochlorophyllide c [Wada 2006]
Substrates and products in Chlorobaculum tepidum: metal-free bacteriopheophorbide d cannot be methylated by the enzyme [Harada 2005b]
Cofactors in Chlorobaculum tepidum: S-adenosyl-L-methionine [Harada 2005a, Wada 2006]
Variants in Chlorobaculum tepidum: H150A (the mutant loses 96.3% of the wild type activity) [Wada 2006]; H290A (the mutant loses 99.2% of the wild type activity) [Wada 2006]; Y246F (the mutant loses 98.2% of the wild type activity) [Wada 2006]
Subunits in Chlorobaculum tepidum: x * 40000, SDS-PAGE [Harada 2005b]; homodimer [Wada 2006]
Molecular weight in Chlorobaculum tepidum: 40000 Da (x * 40000, SDS-PAGE) [Harada 2005b]
Crystal structure in Chlorobaculum tepidum: hanging drop vapor diffusion method, using 1.5 M ammonium sulfate, 100 mM Tris-HCl pH 8.5, and 12% (v/v) glycerol [Harada 2005a]; apoenzyme and in complex with S-adenosyl-L-homocysteine, hanging drop vapor diffusion method, using 1.5 M ammonium sulfate, 100 mM Tris-HCl (pH 8.5), 12% (v/v) glycerol [Wada 2006]
Cloning in Chlorobaculum tepidum: expressed in Escherichia coli BL21(DE3) cells [Harada 2005a, Harada 2005b]; expressed in Escherichia coli B834(DE3) cells [Wada 2006]
Purification in Chlorobaculum tepidum: Ni2+-affinity resin column chromatography and Sephacryl S-200 gel filtration [Harada 2005a]; Ni-NTA column chromatography and Sephacryl S-200 gel filtration [Harada 2005b]
Natural substrates and products in Chlorobaculum limnaeum: S-adenosyl-L-methionine + bacteriochlorophyllide f -> S-adenosyl-L-homocysteine + bacteriochlorophyllide e [Tsukatani 2013]; S-adenosyl-L-methionine + a bacteriochlorophyllide d -> S-adenosyl-L-homocysteine + a bacteriochlorophyllide c [Mizoguchi 2015]
Function in Chlorobaculum limnaeum: malfunction (alteration of photosynthetic pigments in mutants with deletion in both genes - bciD and bchU) [Mizoguchi 2015]
Natural substrates and products in Chlorobaculum tepidum WT2321: S-adenosyl-L-methionine + a bacteriochlorophyllide d -> S-adenosyl-L-homocysteine + a bacteriochlorophyllide c [Maresca 2004]
Natural substrates and products in Chlorobaculum tepidum ATCC49652: S-adenosyl-L-methionine + 8-ethyl-12-methyl-bacteriochlorophyllide => S-adenosyl-L-homocysteine + 8-ethyl-12-methylbacteriochlorophyllide c [Wada 2006]

Enzyme: EC 2.1.1.333: bacteriochlorophyllide d C-20 methyltransferase.
KEGG pathways: Biosynthesis of secondary metabolites; Porphyrin metabolism
MetaCyc pathways: bacteriochlorophyll c biosynthesis; bacteriochlorophyll e biosynthesis
Protein in Chlorobaculum tepidum: bchU (Q8KGE0) [Harada 2005a, Harada 2005b, Maresca 2004, Wada 2006]
Names used in Chlorobaculum tepidum: bchU [Harada 2005a, Harada 2005b, Maresca 2004, Wada 2006]; C-20 methyltransferase [Maresca 2004]
Protein in Chlorobaculum limnaeum: BIU88_12525 (J7HKM8) [Tsukatani 2013, Mizoguchi 2015]
Names used in Chlorobaculum limnaeum: bchU [Tsukatani 2013, Mizoguchi 2015]
Protein in Chlorobaculum tepidum WT2321: bchU (Q8KGE0) [Maresca 2004]
Protein in Chlorobaculum tepidum ATCC49652: bchU (Q8KGE0) [Wada 2006]

References:
[Harada 2005a] Harada, J.; Wada, K.; Yamaguchi, H.; Oh-oka, H.; Tamiaki, H.; Fukuyama, K. Crystallization and preliminary X-ray diffraction study of BchU, a methyltransferase from Chlorobium tepidum involved in bacteriochlorophyll c biosynthesis (2005), Acta Crystallogr. Sect. F, 61, 712-714.
[Harada 2005b] Harada, J.; Saga, Y.; Yaeda, Y.; Oh-Oka, H.; Tamiaki, H. In vitro activity of C-20 methyltransferase, BchU, involved in bacteriochlorophyll c biosynthetic pathway in green sulfur bacteria (2005), FEBS Lett., 579, 1983-1987.
[Maresca 2004] Maresca, J.A.; Gomez Maqueo Chew, A.; Ponsati, M.R.; Frigaard, N.U.; Ormerod, J.G.; Bryant, D.A. The bchU gene of Chlorobium tepidum encodes the C-20 methyltransferase in bacteriochlorophyll c biosynthesis (2004), J. Bacteriol., 186, 2558-2566.
[Wada 2006] Wada, K.; Yamaguchi, H.; Harada, J.; Niimi, K.; Osumi, S.; Saga, Y.; Oh-Oka, H.; Tamiaki, H.; Fukuyama, K. Crystal structures of BchU, a methyltransferase involved in bacteriochlorophyll c biosynthesis, and its complex with S-adenosylhomocysteine: implications for reaction mechanism (2006), J. Mol. Biol., 360, 839-849.
[Tsukatani 2013] Tsukatani, Y.; Harada, J.; Mizoguchi, T.; Tamiaki, H. Bacteriochlorophyll homolog compositions in the bchU mutants of green sulfur bacteria (2013), Photochem. Photobiol. Sci., 12, 2195-2201.
[Mizoguchi 2015] Mizoguchi, T.; Harada, J.; Yamamoto, K.; Tamiaki, H. Inactivation of bciD and bchU genes in the green sulfur bacterium Chlorobaculum limnaeum and alteration of photosynthetic pigments in the resultant mutants (2015), J. Photochem. Photobiol. A, 313, 52-59 .